Rrp17 Exonuclease Required for 5' End Processing of Pre-60S rRNA
Organism: Saccharomyces cerevisiae S288C
Type: Gene Ontology causal activity model
Gene products: RRP17

Activities:
1. 5'-3' RNA exonuclease activity, enabled by RRP17 [direct assay: PMID 20005841]
   occurs in: nucleolus [PMID 20005841]
   part of: generation of mature 5'-end of LSU-rRNA from tricistronic rRNA transcript (SSU-rRNA, 5.8S rRNA, LSU-rRNA) [PMID 20005841]
2. preribosome binding, enabled by RRP17 [direct assay: PMID 20005841]
   occurs in: nuclear periphery [PMID 20005841]